Data on one enzyme class from the literature (BRENDA) (part 2 of 8)
Reaction: ATP + 1D-myo-inositol 1,4,5-trisphosphate = ADP + 1D-myo-inositol 1,3,4,5-tetrakisphosphate

Substrates and products:
- not: GTP, 5'-guanylylimidodiphosphate; Rattus norvegicus [Irvine 1986]
- the 3 isoenzymes A, B and C can be distinguished by their N-terminal sequence, sensitivity to Ca2+/calmodulin and localization on transfection in COS-7 cells; Homo sapiens [Dewaste 2003]
- the enzyme binds to F-actin in the cellular actin cytoskeleton with its F-actin domain at the N-terminus, the C-terminal fragment cannot bind to F-actin; Homo sapiens, Rattus norvegicus [Brehm 2004]
- the enzyme contains a catalytic domain and a 4-helix substrate binding domain, both are in an open conformation with respect to each other, thus substrate recognition and catalysis involve a dynamic conformational cycle; Rattus norvegicus [Miller 2004]
- ATP + 1D-myo-inositol 1,4,5-trisphosphate -> ADP + 1D-myo-inositol 1,3,4,5-tetrakisphosphate; Xenopus sp., Homo sapiens, Rattus norvegicus, Bos taurus, Sus scrofa, Meleagris gallopavo, Cavia porcellus, Calyptocephallela gayi, Mammalia, Xenopus laevis, Mus musculus, Drosophila melanogaster [Irvine 1986, Communi 1994, Lin 1993, Johanson 1988, Lee 1990, Takazawa 1990, Takazawa 1988, Biden 1987, Takazawa 1989a, Takazawa 1989b, Yamaguchi 1988, Yamaguchi 1987, Morris 1987, Kimura 1987, Collin 1998, Carrasco 1995, Shin 1995, Vanweyenberg 1995, Irvine 2001, Takazawa 1995, Hague 1999, Dewaste 2003, Millard 2000, Hascakova-Bartova 2004, Brehm 2004]
- ATP + 1D-myo-inositol 1,4,5-trisphosphate -> ADP + 1D-myo-inositol 1,3,4,5-tetrakisphosphate; further papers [Kwon 2003, Xia 2005, Miller 2004, Stokes 2006]
- ATP + 1D-myo-inositol 1,4,5-trisphosphate -> ADP + 1D-myo-inositol 1,3,4,5-tetrakisphosphate (also phosphorylates the 1,2-cyclic form of myo-inositol 1,4,5-trisphosphate); Rattus norvegicus [Irvine 1986]
- ATP + 1D-myo-inositol 1,4,5-trisphosphate -> ADP + 1D-myo-inositol 1,3,4,5-tetrakisphosphate (domain structure of IP3K-C); Rattus norvegicus [Nalaskowski 2003]
- ATP + 1D-myo-inositol 1,4,5-trisphosphate -> ADP + 1D-myo-inositol 1,3,4,5-tetrakisphosphate (enzyme is specific for phosphorylating the position 3 of the myo-inositol ring and requires vicinal phosphates in the 4 and 5 positions); Rattus norvegicus [Hansen 1986]
- ATP + 1D-myo-inositol 1,4,5-trisphosphate -> ADP + 1D-myo-inositol 1,3,4,5-tetrakisphosphate (inositol phosphate 3-kinase reaction of the inositol polyphosphate multikinase, EC 2.7.1.151); Rattus norvegicus, Saccharomyces cerevisiae, Saccharomyces cerevisiae BY4741 [Resnick 2005]
- ATP + 1D-myo-inositol 1,4,5-trisphosphate -> ADP + 1D-myo-inositol 1,3,4,5-tetrakisphosphate (isoform A: N-terminal 66-amino acid F-actin-binding region); Rattus norvegicus [Schell 2001]
- ATP + 1D-myo-inositol 1,4,5-trisphosphate -> ADP + 1D-myo-inositol 1,3,4,5-tetrakisphosphate (multiple regulation mechanisms of enzyme isoform A and B); Rattus norvegicus [Woodring 1997]
- ATP + 1D-myo-inositol 1,4,5-trisphosphate -> ADP + 1D-myo-inositol 1,3,4,5-tetrakisphosphate (regulation mechanism of isoenzyme A involving CaM kinase II-mediated phosphorylation); Homo sapiens, Rattus norvegicus [Communi 1997]
- ATP + 1D-myo-inositol 1,4,5-trisphosphate -> ADP + 1D-myo-inositol 1,3,4,5-tetrakisphosphate (specific for phosphorylation of the 3-position); Rattus norvegicus, Bos taurus [Irvine 1986, Wang 1995, Nalaskowski 2003]
- ATP + 1D-myo-inositol 1,4,5-trisphosphate -> ADP + 1D-myo-inositol 1,3,4,5-tetrakisphosphate (substrate and product binding site structure); Homo sapiens [Gonzalez 2004]
- ATP + 1D-myo-inositol 1,4,5-trisphosphate environment of the active site, proposed binding site model for Ins(1,4,5)P3; products: ADP + 1D-myo-inositol 1,3,4,5-tetrakisphosphate; Rattus norvegicus [Choi 1997]
- ATP + 1D-myo-inositol 1,4,5-trisphosphate important regulatory role in inositol phosphate signaling by promoting the formation of additional inositol polyphosphate isomers; products: ADP + 1D-myo-inositol 1,3,4,5-tetrakisphosphate; Rattus norvegicus [Johanson 1988]
- ATP + 1D-myo-inositol 1,4,5-trisphosphate inositol 1,4,5-trisphosphate is a second messenger; products: ADP + 1D-myo-inositol 1,3,4,5-tetrakisphosphate; Sus scrofa [Yamaguchi 1988]
- ATP + 1D-myo-inositol 1,4,5-trisphosphate inositol phosphate metabolism; products: ADP + 1D-myo-inositol 1,3,4,5-tetrakisphosphate; Rattus norvegicus [Choi 1997]
- ATP + 1D-myo-inositol 2,4,5-trisphosphate -> ADP + 1D-myo-inositol 2,4,5,6-tetrakisphosphate (recombinant, catalytically active fragment of isoform C, in the presence of Ins(1,3,4,5)P4, authentic side activity of isoform C); Rattus norvegicus [Nalaskowski 2003]
- ATP + D-2-deoxy-myo-inositol 1,4,5-trisphosphate -> ADP + D-2-deoxy-myo-inositol 1,3,4,5-tetrakisphosphate; Rattus norvegicus [Poinas 2005]

Cofactors:
- ATP; Rattus norvegicus, Xenopus sp., Homo sapiens, Bos taurus, Sus scrofa, Cavia porcellus, Calyptocephallela gayi, Mammalia, Xenopus laevis, Mus musculus, Drosophila melanogaster, Gallus gallus, Saccharomyces cerevisiae [Hansen 1986, Irvine 1986, Communi 1994, Lin 1993, Lee 1990, Biden 1987, Takazawa 1989a, Yamaguchi 1988, Yamaguchi 1987, Kimura 1987, Collin 1998, Carrasco 1995, Shin 1995, Wang 1995, Vanweyenberg 1995, Irvine 2001, Takazawa 1995, Hague 1999, Dewaste 2003, Communi 1997, Millard 2000, Communi 1999, Woodring 1997, Schell 2001, Nalaskowski 2003]
- ATP; further papers [Hascakova-Bartova 2004, Brehm 2004, Kwon 2003, Xia 2005, Poinas 2005, Mayr 2005, Wen 2004, Resnick 2005, Mayr 2007, Pouillon 2013, Erneux 2016, Scoumanne 2016a, Schroeder 2013, Franco-Echevarria 2014, Stygelbout 2014, Koester 2016, Ashour 2015, Koenig 2015, Chung 2016a, Scoumanne 2016b, Windhorst 2017, Wei 2016, Dean 2016, Balabin 2016, Blechner 2020]
- ATP; further papers [Choi 2018, Chung 2016b]
- ATP (ATP-dependent); Rattus norvegicus, Bos taurus, Meleagris gallopavo [Irvine 1986, Takazawa 1990, Takazawa 1988, Takazawa 1989b, Morris 1987]
- ATP (Involved in inhibitor binding.); Gallus gallus, Rattus norvegicus [Mayr 2007]
- ATP (binding site structure); Rattus norvegicus [Miller 2004]
- ATP (binding site structure, role of ATP-binding in the catalytic mechanism and substrate inhibition of the catalytic domain); Homo sapiens [Gonzalez 2004]
- ATP ATP-dependent; Rattus norvegicus [Johanson 1988, Choi 1997]
- Calmodulin (1.5fold activation by Ca2+/calmodulin); Rattus norvegicus [Shin 1995]
- Calmodulin (17fold stimulation by Ca2+/calmodulin at saturating calmodulin and 0.01 mM free Ca2+); Homo sapiens [Communi 1994]
- Calmodulin (3-6fold stimulation by Ca2+/calmodulin); Rattus norvegicus [Takazawa 1990]
- Calmodulin (6-7fold stimulation by Ca2+/calmodulin); Bos taurus [Takazawa 1989b]
- Calmodulin (Ca2+/calmodulin-dependent, 10fold stimulation, reversed upon chelation of Ca2+ by EGTA); Homo sapiens [Lin 1993]
- Calmodulin (The binding domain is present in all IP3K isoforms); Homo sapiens [Mayr 2007]
- Calmodulin (The binding domain is present in all IP3K isoforms, involved in inhibitor binding.); Gallus gallus, Rattus norvegicus [Mayr 2007]
- Calmodulin (activation by Ca2+/calmodulin); Homo sapiens, Rattus norvegicus, Bos taurus, Sus scrofa, Meleagris gallopavo, Cavia porcellus, Calyptocephallela gayi, Mammalia, Xenopus laevis [Communi 1994, Lin 1993, Lee 1990, Takazawa 1990, Takazawa 1988, Biden 1987, Takazawa 1989a, Takazawa 1989b, Yamaguchi 1987, Morris 1987, Kimura 1987, Carrasco 1995, Shin 1995, Wang 1995, Vanweyenberg 1995, Irvine 2001, Takazawa 1995, Hague 1999, Dewaste 2003, Communi 1997, Millard 2000, Communi 1999, Woodring 1997, Nalaskowski 2003]
- Calmodulin (effects of Ca2+/calmodulin on enzyme activity); Sus scrofa [Yamaguchi 1987]
- Calmodulin (isoform C is strongly activated by Ca2+/calmodulin in a substrate concentration-dependent manner); Rattus norvegicus [Nalaskowski 2003]
- Calmodulin (isoforms A and B are differentially regulated by Ca2+/calmodulin, isoform A: 2.5fold stimulation, isoform B: 20fold stimulation); Rattus norvegicus [Woodring 1997]
- Calmodulin (maximal at 50 nM calmodulin, reversed by EGTA, interaction between the Ca2+-calmodulin complex and enzyme); Bos taurus [Wang 1995]
- Calmodulin (maximally 5fold stimulation by 0.01 mM Ca2+/calmodulin, reversible); Rattus norvegicus [Biden 1987]
- Calmodulin (mechanism of activation); Homo sapiens, Bos taurus [Lin 1993, Takazawa 1989b]
- Calmodulin (mediates activation by Ca2+); Xenopus laevis [Hague 1999]
- Calmodulin (phosphorylation of Thr-311 of isoenzyme A by CaM kinase II results in a 25fold increase in sensitivity to the Ca2+/calmodulin complex, maximally 2-2.5fold stimulation by the Ca2+/calmodulin complex); Homo sapiens [Communi 1997]
- Calmodulin (phosphorylation of isoenzyme B has no effect on the sensitivity to the Ca2+/calmodulin complex); Rattus norvegicus [Communi 1999]
- Calmodulin (the 3 isoenzymes A, B and C can be distinguished by their sensitivity to Ca2+/calmodulin); Homo sapiens [Dewaste 2003]
- Calmodulin (up to 30fold stimulation by Ca2+/calmodulin); Bos taurus [Takazawa 1989a]
- Calmodulin activation by Ca2+/calmodulin; Rattus norvegicus, Sus scrofa [Johanson 1988, Yamaguchi 1988]

Metals and ions:
- assay in presence of Triton X-100 and ethylene glycol bis-(beta-aminoethyl ether)-N,N,N',N'-tetraacetic acid; Rattus norvegicus [Poinas 2005]
- Ca2+; Gallus gallus, Homo sapiens, Rattus norvegicus [Mayr 2005, Mayr 2007]
- Ca2+ (1.5fold activation by Ca2+/calmodulin); Rattus norvegicus [Shin 1995]
- Ca2+ (17fold stimulation by Ca2+/calmodulin at saturating calmodulin and 0.01 mM free Ca2+); Homo sapiens [Communi 1994]
- Ca2+ (2fold stimulation by Ca2+/calmodulin); Rattus norvegicus [Takazawa 1995]
- Ca2+ (3-6fold stimulation by Ca2+/calmodulin); Rattus norvegicus [Takazawa 1990]
- Ca2+ (6-7fold stimulation by Ca2+/calmodulin); Bos taurus [Takazawa 1989b]
- Ca2+ (IP3K-A catalytic activity regulates calcium levels by modulating the metabolism of 1D-myo-inositol 1,4,5-trisphosphate); Mus musculus, Rattus norvegicus [Kim 2009]
- Ca2+ (IP3KA is significantly activated by Ca2+/calmodulin); Rattus norvegicus [Lloyd-Burton 2007]
- Ca2+ (IP3KB is significantly activated by Ca2+/calmodulin); Rattus norvegicus [Lloyd-Burton 2007]
- Ca2+ (IP3KC is weakly activated by Ca2+/calmodulin); Rattus norvegicus [Lloyd-Burton 2007]
- Ca2+ (activates); Mus musculus [Koester 2016, Chung 2016a]
- Ca2+ (activation by Ca2+/calmodulin); Homo sapiens, Rattus norvegicus, Bos taurus, Sus scrofa, Meleagris gallopavo, Cavia porcellus, Calyptocephallela gayi, Mammalia, Xenopus laevis [Communi 1994, Lin 1993, Lee 1990, Takazawa 1990, Takazawa 1988, Biden 1987, Takazawa 1989a, Takazawa 1989b, Yamaguchi 1987, Morris 1987, Kimura 1987, Carrasco 1995, Shin 1995, Wang 1995, Vanweyenberg 1995, Irvine 2001, Takazawa 1995, Hague 1999, Dewaste 2003, Communi 1997, Millard 2000, Communi 1999, Woodring 1997, Nalaskowski 2003]
- Ca2+ (activation by calmodulin in a Ca2+-dependent manner); Homo sapiens, Sus scrofa [Xia 2005]
- Ca2+ (activation is mediated by calmodulin and the calmodulin-dependent protein kinase II); Xenopus laevis [Hague 1999]
- Ca2+ (at 0.01 mM); Mus musculus [Hascakova-Bartova 2004]
- Ca2+ (at physiological concentrations); Homo sapiens, Sus scrofa, Calyptocephallela gayi [Lin 1993, Yamaguchi 1987, Carrasco 1995]
- Ca2+ (effects of Ca2+/calmodulin on enzyme activity, the calmodulin antagonists W-7 or chlorpromazine inhibit the Ca2+-enhancement of enzyme activity); Sus scrofa [Yamaguchi 1987]
- Ca2+ (enzyme is Ca-dependent); Mus musculus [Miller 2009]
- Ca2+ (isoenzyme C is regulated by Ca2+ to a lesser extend than isoenzymes A and B); Homo sapiens [Irvine 2001]
- Ca2+ (isoform C is strongly activated by Ca2+/calmodulin in a substrate concentration-dependent manner); Rattus norvegicus [Nalaskowski 2003]
- Ca2+ (isoforms A and B are differentially regulated by Ca2+/calmodulin, isoform A: 2.5fold stimulation, isoform B: 20fold stimulation); Rattus norvegicus [Woodring 1997]
- Ca2+ (isozyme IP33K-A: 3-6fold activation by calmodulin in a Ca2+-dependent manner); Rattus norvegicus [Xia 2005]
- Ca2+ (maximal at 0.01-0.1 mM Ca2+, interaction between the Ca2+-calmodulin complex and enzyme); Bos taurus [Wang 1995]
- Ca2+ (mechanism of activation); Homo sapiens, Bos taurus [Lin 1993, Takazawa 1989b]
- Ca2+ (not activated by free Ca2+); Rattus norvegicus, Bos taurus, Cavia porcellus [Takazawa 1990, Takazawa 1988, Biden 1987, Takazawa 1989b, Kimura 1987, Shin 1995]
- Ca2+ (only together with calmodulin, completely reversible); Rattus norvegicus, Bos taurus, Cavia porcellus [Takazawa 1988, Biden 1987, Kimura 1987]
- Ca2+ (phosphorylation of Thr-311 of isoenzyme A by CaM kinase II results in a 25fold increase in sensitivity to the Ca2+/calmodulin complex); Homo sapiens [Communi 1997]
- Ca2+ (phosphorylation of isoenzyme B has no effect on the sensitivity to the Ca2+/calmodulin complex); Rattus norvegicus [Communi 1999]
- Ca2+ (regulatory function in concert with calmodulin); Homo sapiens [Gonzalez 2004]
- Ca2+ (required); Rattus norvegicus [Kwon 2003]
- Ca2+ (the 3 isoenzymes A, B and C can be distinguished by their sensitivity to Ca2+/calmodulin); Homo sapiens [Dewaste 2003]
- Ca2+ (the enzyme is activated by Ca2+/calmodulin); Homo sapiens, Rattus norvegicus, Mus musculus [Erneux 2016, Franco-Echevarria 2014]
- Ca2+ (the enzyme is highly activated by Ca2+/calmodulin); Mus musculus, Rattus norvegicus, Homo sapiens [Pouillon 2013, Erneux 2016, Stygelbout 2014]
- Ca2+ (up to 30fold stimulation by Ca2+/calmodulin); Bos taurus [Takazawa 1989a]
- Ca2+ activation by Ca2+/calmodulin; Rattus norvegicus, Sus scrofa [Johanson 1988, Yamaguchi 1988]
- Ca2+ at physiological concentrations; Rattus norvegicus [Johanson 1988]
- Ca2+ not activated by free Ca2+; Rattus norvegicus [Johanson 1988]
- Mg2+; Xenopus sp., Rattus norvegicus, Bos taurus, Sus scrofa, Meleagris gallopavo, Mus musculus, Drosophila melanogaster, Homo sapiens, Gallus gallus, Saccharomyces cerevisiae [Irvine 1986, Lee 1990, Takazawa 1990, Takazawa 1988, Takazawa 1989b, Yamaguchi 1988, Yamaguchi 1987, Morris 1987, Hascakova-Bartova 2004, Xia 2005, Poinas 2005, Mayr 2005, Gonzalez 2004, Miller 2004, Resnick 2005, Mayr 2007]
- Mg2+ (brain enzyme, Mg2+-dependent); Rattus norvegicus [Irvine 1986]
- Mg2+ (required); Mus musculus, Rattus norvegicus, Homo sapiens, Drosophila melanogaster [Pouillon 2013, Erneux 2016, Schroeder 2013, Franco-Echevarria 2014, Stygelbout 2014, Koester 2016, Ashour 2015, Koenig 2015, Chung 2016a, Scoumanne 2016b, Windhorst 2017, Wei 2016, Dean 2016, Balabin 2016, Blechner 2020, Choi 2018, Chung 2016b]

Activators (+):
- enhanced IP3K-A IR in the synaptic field by long-term potentiation induction in rat hippocampal neurons; Rattus norvegicus [Kim 2009]
- enhanced inositol 1,4,5-trisphosphate 3-kinase A in the synaptic field by long-term potentiation induction in rat hippocampal neurons; Mus musculus [Kim 2009]
- isoenzyme B of 1321N1 cells is not activated by UTP; Homo sapiens [Communi 1999]
- isoenzymes A and B are not activated by protein kinase A; Rattus norvegicus [Communi 1999]
- no activation by Triton X-100; Homo sapiens [Lin 1993]
- phosphorylation activates the activity of isozyme Itpka; Rattus norvegicus [Erneux 2016]
- the enzyme is stimulated by purinergic agonists in human astrocytoma cells; Homo sapiens [Erneux 2016]
- 1-(2,5-dimethoxy-4-iodophenyl)-2-aminopropane (5-HT2 agonist DOI, 3fold activation); Rattus norvegicus [Collin 1998]
- 12-O-tetradecanoyl phorbol 13-acetate (stimulating in presence of cAMP); Homo sapiens, Rattus norvegicus [Xia 2005]
- 12-O-tetradecanoylphorbol-13-acetate (2fold activation, isoform B); Homo sapiens, Rattus norvegicus [Communi 1999]
- 1D-myo-inositol 1,3,4,5-tetrakisphosphate (recombinant, catalytically active fragment of isoform C, allosteric product activation in the absence of Ca2+/calmodulin, which per se activates enzyme and abolishes the allosteric effect); Rattus norvegicus [Nalaskowski 2003]
- 5-HT (2-3fold activation); Rattus norvegicus [Collin 1998]
- Ca2+/calmodulin (for enzyme activation, Ca2+/calmodulin, 2.15 microg/ml calmodulin and 10-20 microM free CaCl2 is added to the assay mixture); Homo sapiens [Windhorst 2009]
- Ca2+/CaM-dependent kinase II (i.e. CaMKII, activates the enzyme by phosphorylation at a Thr residue); Sus scrofa [Xia 2005]
- Ca2+/CaM-dependent kinase II (i.e. CaMKII, activates the enzyme by phosphorylation of Thr311); Homo sapiens [Xia 2005]
- Ca2+/CaM-dependent kinase II (i.e. CaMKII, activates the enzyme by phosphorylation of threonine residue); Rattus norvegicus [Xia 2005]
- Calmodulin (2-3fold activation of isozyme IP33K-A and 7-8fold of isozyme IP33K-B, in a Ca2+-dependent manner, the binding site contains amphiphilic alpha-helices with cluster of positively charged and hydrophobic amino acids); Homo sapiens [Xia 2005]
- Calmodulin (i.e. CaM, regulatory function, in concert with Ca2+); Homo sapiens [Gonzalez 2004]
- Calmodulin (isozyme IP33K-A: 3-6fold activation in a Ca2+-dependent manner, the binding site contains amphiphilic alpha-helices with cluster of positively charged and hydrophobic amino acids, residues Ser156-Leu189 and Trp165 are required); Rattus norvegicus [Xia 2005]
- Calmodulin (the enzyme is activated by Ca2+/calmodulin. The human isozyme IP3-3K A contains a CaM binding domain at residues 158-183, binding structure and identification all of the key residues involved in the interaction, overview); Homo sapiens [Franco-Echevarria 2014]
- Calmodulin (the enzyme is activated by Ca2+/calmodulin. The isozyme contains a CaM binding domain); Homo sapiens, Rattus norvegicus, Mus musculus [Erneux 2016]
- Calmodulin (the enzyme is highly activated by Ca2+/calmodulin, ten to twentyfold increase in activity in human platelets. The isozyme contains a CaM binding domain); Homo sapiens [Erneux 2016]
- Calmodulin (the enzyme is highly activated by Ca2+/calmodulin, two or threefold in rat brain. The isozyme contains a CaM binding domain); Rattus norvegicus [Erneux 2016]
- Calmodulin (the enzyme is highly activated by Ca2+/calmodulin. The isozyme contains a CaM binding domain); Mus musculus [Erneux 2016]
- Calmodulin (up to 20fold activation in a Ca2+-dependent manner, the binding site contains amphiphilic alpha-helices with cluster of positively charged and hydrophobic amino acids); Sus scrofa [Xia 2005]
- CaM kinase II (endogenous activator of isoform A); Rattus norvegicus [Schell 2001]
- CaM kinase II (phosphorylates and activates); Rattus norvegicus [Communi 1997]
- CaM kinase II (phosphorylation of Thr-311 results in 8-10fold enzyme activation in the presence of 0.01 mM free Ca2+ and 0.002 mM calmodulin and in a 25fold increase in sensitivity to the Ca2+/calmodulin complex); Homo sapiens [Communi 1997]
- CaM kinase II (phosphorylation of isoenzyme B by calmodulin kinase II and protein kinase C added together results in a maximal 60-70fold activation, no effect on the sensitivity to the Ca2+/calmodulin complex, CaM kinase II alone activates 35-40fold in the presence of Ca2+ and calmodulin); Homo sapiens, Rattus norvegicus [Communi 1999]
- cAMP-dependent protein kinase (i.e. PKA, activates the enzyme by phosphorylation at Ser109, simultaneous phosphorylation at SEr109 and Ser175 inactivates the enzyme); Rattus norvegicus [Xia 2005]
- cAMP-dependent protein kinase (i.e. PKA, activates the enzyme by phosphorylation at a Ser residue); Sus scrofa [Xia 2005]
- cAMP-dependent protein kinase (i.e. PKA, activates the enzyme by phosphorylation at a serine residue); Homo sapiens [Xia 2005]
- Carbachol; Homo sapiens [Communi 1997]
- Carbachol (3-5fold activation, maximal at 0.01-0.05 mM, isoenzyme A, increases the phosphorylation of enzyme); Rattus norvegicus [Communi 1997]
- Carbachol (6-8fold okadaic acid-sensitive activation, maximal at 0.01 mM, isoform B, carbachol-activated isoenzyme B shows a redistribution of enzyme from soluble to particulate fraction); Homo sapiens, Rattus norvegicus [Communi 1999]
- Carbachol (activates the enzyme up to 7fold in rat brain cortical slices); Rattus norvegicus [Erneux 2016]
- Carbachol (calphostin C, KN-93 or KN-62 partially prevents activation); Rattus norvegicus [Communi 1999]
- isoproterenol (activates); Bos taurus [Wang 1995]
- phorbol 12,13-dibutyrate (activates); Bos taurus [Wang 1995]
- protein kinase A (isoforms A and B are differentially regulated via phosphorylation by the cAMP-dependent protein kinase, isoform A: phosphorylated to the extent of 0.9 mol/mol, 2.5fold stimulation in the absence of Ca2+/calmodulin, 1.5fold stimulation in the presence of Ca2+/calmodulin, isoform B: phosphorylated to the extent of 1 mol/mol, no effect on activity in the absence of Ca2+/calmodulin, 45% inhibition in the presence of Ca2+/calmodulin); Rattus norvegicus [Woodring 1997]
- protein kinase A (phosphorylates and activates IP3K); Bos taurus [Wang 1995]
- Protein kinase C (phosphorylation of isoenzyme B by calmodulin kinase II and protein kinase C added together results in a maximal 60-70fold activation, but protein kinase C alone inhibits in the presence of Ca2+ and calmodulin, no effect on the sensitivity to the Ca2+/calmodulin complex); Homo sapiens, Rattus norvegicus [Communi 1999]
- serotonin (potentiates enzyme activity mediated through the activation of 5-HT2 receptors, enzyme up-regulation occurs through activation of PLC-coupled serotoninergic receptors and requires the phosphorylation of the enzyme by the ubiquitous multimeric protein kinase CaMKII); Rattus norvegicus [Collin 1998]
- Triton X-100 (Antagonizing the effect of all inhibitors identified with GgIP3K-A. When 0.2% Triton X-100 is added to assays containing the respective inhibitors at IC50, the previous inhibition of GgIP3K-A is immediately reversed by an extent between 49 and 100%); Gallus gallus [Mayr 2007]
- UTP; Rattus norvegicus, Homo sapiens [Communi 1997, Communi 1999]
- UTP (6-8fold okadaic acid-sensitive activation, maximal at 0.01 mM, isoform B, calphostin C, KN-93 or KN-62 partially prevents activation, UTP-activated isoenzyme B shows a redistribution of enzyme from soluble to particulate fraction); Rattus norvegicus [Communi 1999]
- UTP (activation, recombinant isoenzyme A overexpressed in CHO cells); Homo sapiens [Communi 1997]

Enzyme: EC 2.7.1.127: inositol-trisphosphate 3-kinase.

References:
[Hansen 1986] Hansen, C.A.; Mah, S.; Williamson, J.R. Formation and metabolism of inositol 1,3,4,5-tetrakisphosphate in liver (1986), J. Biol. Chem., 261, 8100-8103.
[Irvine 1986] Irvine, R.F.; Letcher, A.J.; Heslop, J.P.; Berridge, M.J. The inositol tris/tetrakisphosphate pathway--demonstration of Ins(1,4,5)P3 3-kinase activity in animal tissues (1986), Nature, 320, 631-634.
[Communi 1994] Communi, D.; Vanweyenberg, V.; Erneux, C. Purification and biochemical properties of a high-molecular-mass inositol 1,4,5-trisphosphate 3-kinase isoenzyme in human platelets (1994), Biochem. J., 298, 669-673.
[Lin 1993] Lin, A.; Wallace, R.W.; Barnes, S. Purification and properties of a human platelet inositol 1,4,5-trisphosphate 3-kinase (1993), Arch. Biochem. Biophys., 303, 412-420.
[Johanson 1988] Johanson, R.A.; Hansen, C.A.; Williamson, J.R. Purification of D-myo-inositol 1,4,5-trisphosphate 3-kinase from rat brain (1988), J. Biol. Chem., 263, 7465-7471.
[Lee 1990] Lee, S.Y.; Sim, S.S.; Kim, J.W.; Moon, K.H.; Kim, J.H.; Rhee, S.G. Purification and properties of D-myo-inositol 1,4,5-trisphosphate 3-kinase from rat brain. Susceptibility to calpain (1990), J. Biol. Chem., 265, 9434-9440.
[Takazawa 1990] Takazawa, K.; Lemos, M.; Delvaux, A.; Lejeune, C.; Dumont, J.E.; Erneux, C. Rat brain inositol 1,4,5-trisphosphate 3-kinase. Ca2(+)-sensitivity, purification and antibody production (1990), Biochem. J., 268, 213-217.
[Takazawa 1988] Takazawa, K.; Passareiro, H.; Dumont, J.E.; Erneux, C. Ca2+/calmodulin-sensitive inositol 1,4,5-trisphosphate 3-kinase in rat and bovine brain tissues (1988), Biochem. Biophys. Res. Commun., 153, 632-641.
[Biden 1987] Biden, T.J.; Comte, M.; Cox, J.A.; Wollheim, C.B. Calcium-calmodulin stimulates inositol 1,4,5-trisphosphate kinase activity from insulin-secreting RINm5F cells (1987), J. Biol. Chem., 262, 9437-9440.
[Takazawa 1989a] Takazawa, K.; Erneux, C. Inhibition of inositol 1,4,5-trisphosphate by heparin: basal and Ca2+/calmodulin-stimulated activity (1989), Biochem. J., 261, 1059.
[Takazawa 1989b] Takazawa, K.; Passareiro, H.; Dumont, J.E.; Erneux, C. Purification of bovine brain inositol 1,4,5-trisphosphate 3-kinase. Identification of the enzyme by sodium dodecyl sulphate/polyacrylamide-gel electrophoresis (1989), Biochem. J., 261, 483-488.
[Yamaguchi 1988] Yamaguchi, K.; Hirata, M.; Kuriyama, H. Purification and characterization of inositol 1,4,5-trisphosphate 3-kinase from pig aortic smooth muscle (1988), Biochem. J., 251, 129-134.
[Yamaguchi 1987] Yamaguchi, K.; Hirata, M.; Kuriyama, H. Calmodulin activates inositol 1,4,5-trisphosphate 3-kinase activity in pig aortic smooth muscle (1987), Biochem. J., 244, 787-791.
[Morris 1987] Morris, A.J.; Downes, C.P.; Harden, T.K.; Michell, R.H. Turkey erythrocytes possess a membrane-associated inositol 1,4,5-trisphosphate 3-kinase that is activated by Ca2+ in the presence of calmodulin (1987), Biochem. J., 248, 489-493.
[Kimura 1987] Kimura, Y.; Hirata, M.; Yamaguchi, K.; Koga, T. Activation by calmodulin of inositol-1,4,5-trisphosphate 3-kinase in guinea pig peritoneal macrophages (1987), Arch. Biochem. Biophys., 257, 363-369.
[Collin 1998] Collin, T. Serotonin induces an increase in D-myo-inositol (1,4,5)-trisphosphate 3-kinase activity in rat brainstem slices (1998), Neurosci. Lett., 255, 67-70.
[Carrasco 1995] Carrasco, M.A.; Figueroa, S. Inositol 1,4,5-trisphosphate 3-kinase activity in frog skeletal muscle (1995), Comp. Biochem. Physiol. B, 110, 747-753.
[Choi 1997] Choi, G.; Chang, Y.T.; Chung, S.K.; Choi, K.Y. Molecular interactions of all possible regioisomers of synthetic myo-inositol phosphates with inositol 1,4,5-trisphosphate 3-kinase (1997), Bioorg. Med. Chem. Lett., 7, 2709-2714.
[Shin 1995] Shin, Y.S.; Choi, G.; Choi, K.Y. Overexpression, purification and characterization of inositol 1,4,5-triphosphate 3-kinase from rat brain (1995), Mol. Cells, 5, 348-353.
[Wang 1995] Wang, X.L.; Akhtar, R.A.; Abdel-Latif, A.A. Purification and properties of D-myo-inositol 1,4,5-trisphosphate 3-kinase from bovine iris sphincter smooth muscle: effects of protein phosphorylation in vitro and in intact muscle (1995), Biochem. J., 308, 1009-1016.
[Vanweyenberg 1995] Vanweyenberg, V.; Communi, D.; D'Santos, C.S.; Erneux, C. Tissue- and cell-specific expression of Ins(1,4,5)P3 3-kinase isoenzymes (1995), Biochem. J., 306, 429-435.
[Irvine 2001] Irvine, R.F.; Schell, M.J. Back in the water: The return of the inositol phosphates (2001), Nat. Rev. Mol. Cell Biol., 2, 327-338.
[Takazawa 1995] Takazawa, K.; Go, M.; Endo, T.; Erneux, C.; Onaya, T. Inositol 1,4,5-trisphosphate 3-kinase activity in FRTL-5 cells: regulation of the enzyme activity by TSH (1995), J. Endocrinol., 144, 527-532.
[Hague 1999] Hague, F.; Matifat, F.; Brule, G.; Collin, T. The inositol (1,4,5)-trisphosphate 3-kinase of Xenopus oocyte is activated by CaMKII and involved in the regulation of InsP3-mediated Ca2+ release (1999), FEBS Lett., 449, 71-74.
[Dewaste 2003] Dewaste, V.; Moreau, C.; De Smedt, F.; Bex, F.; De Smedt, H.; Wuytack, F.; Missiaen, L.; Erneux, C. The three isoenzymes of human inositol-1,4,5-trisphosphate 3-kinase show specific intracellular localization but comparable Ca2+ responses on transfection in COS-7 cells (2003), Biochem. J., 374, 41-49.
[Communi 1997] Communi, D.; Vanweyenberg, V.; Erneux, C. D-myo-inositol 1,4,5-trisphosphate 3-kinase A is activated by receptor activation through a calcium:calmodulin-dependent protein kinase II phosphorylation mechanism (1997), EMBO J., 16, 1943-1952.
[Millard 2000] Millard, T.H.; Cullen, P.J.; Banting, G. Effects of elevated expression of inositol 1,4,5-trisphosphate 3-kinase B on Ca2+ homoeostasis in HeLa cells (2000), Biochem. J., 352, 709-715.
[Communi 1999] Communi, D.; Dewaste, V.; Erneux, C. Calcium-calmodulin-dependent protein kinase II and protein kinase C-mediated phosphorylation and activation of D-myo-inositol 1,4, 5-trisphosphate 3-kinase B in astrocytes (1999), J. Biol. Chem., 274, 14734-14742.
[Woodring 1997] Woodring, P.J.; Garrison, J.C. Expression, purification, and regulation of two isoforms of the inositol 1,4,5-trisphosphate 3-kinase (1997), J. Biol. Chem., 272, 30447-30454.
[Schell 2001] Schell, M.J.; Erneux, C.; Irvine, R.F. Inositol 1,4,5-trisphosphate 3-kinase A associates with F-actin and dendritic spines via its N terminus (2001), J. Biol. Chem., 276, 37537-37546.
[Nalaskowski 2003] Nalaskowski, M.M.; Bertsch, U.; Fanick, W.; Stockebrand, M.C.; Schmale, H.; Mayr, G.W. Rat inositol 1,4,5-trisphosphate 3-kinase C is enzymatically specialized for basal cellular inositol trisphosphate phosphorylation and shuttles actively between nucleus and cytoplasm (2003), J. Biol. Chem., 278, 19765-19776.
[Hascakova-Bartova 2004] Hascakova-Bartova, R.; Pouillon, V.; Dewaste, V.; Moreau, C.; Jacques, C.; Banting, G.; Schurmans, S.; Erneux, C. Identification and subcellular distribution of endogenous Ins(1,4,5)P(3) 3-kinase B in mouse tissues (2004), Biochem. Biophys. Res. Commun., 323, 920-925.
[Brehm 2004] Brehm, M.A.; Schreiber, I.; Bertsch, U.; Wegner, A.; Mayr, G.W. Identification of the actin-binding domain of Ins(1,4,5)P3 3-kinase isoform B (IP3K-B) (2004), Biochem. J., 382, 353-362.
[Kwon 2003] Kwon, Y.U.; Im, J.; Choi, G.; Kim, Y.S.; Choi, K.Y.; Chung, S.K. Synthesis of three enantiomeric pairs of scyllo-inositol phosphate and molecular interactions between all possible regioisomers of scyllo-inositol phosphate and inositol 1,4,5-trisphosphate 3-kinase (2003), Bioorg. Med. Chem. Lett., 13, 2981-2984.
[Xia 2005] Xia, H.J.; Yang, G. Inositol 1,4,5-trisphosphate 3-kinases: functions and regulations (2005), Cell Res., 15, 83-91.
[Poinas 2005] Poinas, A.; Backers, K.; Riley, A.M.; Mills, S.J.; Moreau, C.; Potter, B.V.; Erneux, C. Interaction of the catalytic domain of inositol 1,4,5-trisphosphate 3-kinase A with inositol phosphate analogues (2005), Chembiochem, 6, 1449-1457.
[Mayr 2005] Mayr, G.W.; Windhorst, S.; Hillemeier, K. Antiproliferative plant and synthetic polyphenolics are specific inhibitors of vertebrate inositol-1,4,5-trisphosphate 3-kinases and inositol polyphosphate multikinase (2005), J. Biol. Chem., 280, 13229-13240.
[Gonzalez 2004] Gonzalez, B.; Schell, M.J.; Letcher, A.J.; Veprintsev, D.B.; Irvine, R.F.; Williams, R.L. Structure of a human inositol 1,4,5-trisphosphate 3-kinase: substrate binding reveals why it is not a phosphoinositide 3-kinase (2004), Mol. Cell, 15, 689-701.
[Miller 2004] Miller, G.J.; Hurley, J.H. Crystal structure of the catalytic core of inositol 1,4,5-trisphosphate 3-kinase (2004), Mol. Cell, 15, 703-711.
[Wen 2004] Wen, B.G.; Pletcher, M.T.; Warashina, M.; Choe, S.H.; Ziaee, N.; Wiltshire, T.; Sauer, K.; Cooke, M.P. Inositol (1,4,5) trisphosphate 3 kinase B controls positive selection of T cells and modulates Erk activity (2004), Proc. Natl. Acad. Sci. USA, 101, 5604-5609.
[Resnick 2005] Resnick, A.C.; Snowman, A.M.; Kang, B.N.; Hurt, K.J.; Snyder, S.H.; Saiardi, A. Inositol polyphosphate multikinase is a nuclear PI3-kinase with transcriptional regulatory activity (2005), Proc. Natl. Acad. Sci. USA, 102, 12783-12788.
[Stokes 2006] Stokes, A.J.; Shimoda, L.M.; Lee, J.W.; Rillero, C.; Chang, Y.; Turner, H. FceRI control of Ras via inositol (1,4,5) trisphosphate 3-kinase and inositol tetrakisphosphate (2006), Cell. Signal., 18, 640-651.
[Lloyd-Burton 2007] Lloyd-Burton, S.M.; Yu, J.C.; Irvine, R.F.; Schell, M.J. Regulation of inositol 1,4,5-trisphosphate 3-kinases by calcium and localization in cells (2007), J. Biol. Chem., 282, 9526-9535.
[Mayr 2007] Mayr, G.W.; Windhorst, S.; Hillemeier, K. Antiproliferative plant and synthetic polyphenolics are specific inhibitors of vertebrate inositol-1,4,5-trisphosphate 3-kinases and inositol polyphosphate multikinase. [Erratum to document cited in CA143:003106] (2007), J. Biol. Chem., 282, 35424.
[Windhorst 2009] Windhorst, S.; Fliegert, R.; Blechner, C.; Mollmann, K.; Hosseini, Z.; Gunther, T.; Eiben, M.; Chang, L.; Lin, H.Y.; Fanick, W.; Schumacher, U.; Brandt, B.; Mayr, G.W. Inositol-1,4,5-trisphosphate-3-kinase-A is a new cell motility-promoting protein that increases the metastatic potential of tumour cells by two functional activities (2009), J. Biol. Chem., 285, 5541-5554.
[Miller 2009] Miller, A.T.; Beisner, D.R.; Liu, D.; Cooke, M.P. Inositol 1,4,5-trisphosphate 3-kinase B is a negative regulator of BCR signaling that controls B cell selection and tolerance induction (2009), J. Immunol., 182, 4696-4704.
[Kim 2009] Kim, I.H.; Park, S.K.; Hong, S.T.; Jo, Y.S.; Kim, E.J.; Park, E.H.; Han, S.B.; Shin, H.S.; Sun, W.; Kim, H.T.; Soderling, S.H.; Kim, H. Inositol 1,4,5-trisphosphate 3-kinase a functions as a scaffold for synaptic Rac signaling (2009), J. Neurosci., 29, 14039-14049.
[Pouillon 2013] Pouillon, V.; Maréchal, Y.; Frippiat, C.; Erneux, C.; Schurmans, S. Inositol 1,4,5-trisphosphate 3-kinase B (Itpkb) controls survival, proliferation and cytokine production in mouse peripheral T cells (2013), Adv. Biol. Regul., 53, 39-50.
[Erneux 2016] Erneux, C.; Ghosh, S.; Koenig, S. Inositol(1,4,5)P3 3-kinase isoenzymes: catalytic properties and importance of targeting to F-actin to understand function (2016), Adv. Biol. Regul., 60, 135-143.
[Scoumanne 2016a] Scoumanne, A.; Molina-Ortiz, P.; Monteyne, D.; Perez-Morga, D.; Erneux, C.; Schurmans, S. Specific expression and function of inositol 1,4,5-trisphosphate 3-kinase C (ITPKC) in wild type and knock-out mice (2016), Adv. Biol. Regul., 62, 1-10.
[Schroeder 2013] Schroeder, D.; Rehbach, C.; Seyffarth, C.; Neuenschwander, M.; Kries, J.V.; Windhorst, S. Identification of a new membrane-permeable inhibitor against inositol-1,4,5-trisphosphate-3-kinase A (2013), Biochem. Biophys. Res. Commun., 439, 228-234.
[Franco-Echevarria 2014] Franco-Echevarria, E.; Banos-Sanz, J.I.; Monterroso, B.; Round, A.; Sanz-Aparicio, J.; Gonzalez, B. A new calmodulin-binding motif for inositol 1,4,5-trisphosphate 3-kinase regulation (2014), Biochem. J., 463, 319-328.
[Stygelbout 2014] Stygelbout, V.; Leroy, K.; Pouillon, V.; Ando, K.; DAmico, E.; Jia, Y.; Luo, H.R.; Duyckaerts, C.; Erneux, C.; Schurmans, S.; Brion, J.P. Inositol trisphosphate 3-kinase B is increased in human Alzheimer brain and exacerbates mouse Alzheimer pathology (2014), Brain, 137, 537-552.
[Koester 2016] Koester, J.D.; Leggewie, B.; Blechner, C.; Brandt, N.; Fester, L.; Rune, G.; Schweizer, M.; Kindler, S.; Windhorst, S. Inositol-1,4,5-trisphosphate-3-kinase-A controls morphology of hippocampal dendritic spines (2016), Cell. Signal., 28, 83-90.
[Ashour 2015] Ashour, D.J.; Pelka, B.; Jaaks, P.; Wundenberg, T.; Blechner, C.; Zobiak, B.; Failla, A.V.; Windhorst, S. The catalytic domain of inositol-1,4,5-trisphosphate 3-kinase-a contributes to ITPKA-induced modulation of F-actin (2015), Cytoskeleton (Hoboken), 72, 93-100.
[Koenig 2015] Koenig, S.; Moreau, C.; Dupont, G.; Scoumanne, A.; Erneux, C. Regulation of NGF-driven neurite outgrowth by Ins(1,4,5)P3 kinase is specifically associated with the two isoenzymes Itpka and Itpkb in a model of PC12 cells (2015), FEBS J., 282, 2553-2569.
[Chung 2016a] Chung, S.; Kim, I.H.; Lee, D.; Park, K.; Kim, J.Y.; Lee, Y.K.; Kim, E.J.; Lee, H.W.; Choi, J.S.; Son, G.H.; Sun, W.; Shin, K.S.; Kim, H. The role of inositol 1,4,5-trisphosphate 3-kinase A in regulating emotional behavior and amygdala function (2016), Sci. Rep., 6, 23757.
[Scoumanne 2016b] Scoumanne, A.; Molina-Ortiz, P.; Monteyne, D.; Perez-Morga, D.; Erneux, C.; Schurmans, S. Specific expression and function of inositol 1,4,5-trisphosphate 3-kinase C (ITPKC) in wild type and knock-out mice (2016), Adv. Biol. Regul., 62, 1-10 .
[Windhorst 2017] Windhorst, S.; Song, K.; Gazdar, A.F. Inositol-1,4,5-trisphosphate 3-kinase-A (ITPKA) is frequently over-expressed and functions as an oncogene in several tumor types (2017), Biochem. Pharmacol., 137, 1-9 .
[Wei 2016] Wei, R.; Cao, G.; Deng, Z.; Su, J.; Cai, L. miR-140-5p attenuates chemotherapeutic drug-induced cell death by regulating autophagy through inositol 1,4,5-trisphosphate kinase 2 (IP3k2) in human osteosarcoma cells (2016), Biosci. Rep., 36, art:e00392 .
[Dean 2016] Dean, D.; Maroja, L.; Cottrill, S.; Bomkamp, B.; Westervelt, K.; Deitcher, D. The wavy mutation maps to the inositol 1,4,5-Trisphosphate 3-Kinase 2 (IP3K2) gene of drosophila and interacts with IP3R to affect wing development (2016), G3 (Bethesda), 6, 299-310 .
[Balabin 2016] Balabin, F.A.; Sveshnikova, A.N. Computational biology analysis of platelet signaling reveals roles of feedbacks through phospholipase C and inositol 1,4,5-trisphosphate 3-kinase in controlling amplitude and duration of calcium oscillations (2016), Mathr. Biosci., 276, 67-74 .
[Blechner 2020] Blechner, C.; Becker, L.; Fuchs, H.; Rathkolb, B.; Prehn, C.; Adler, T.; Calzada-Wack, J.; Garrett, L.; Gailus-Durner, V.; Morellini, F.; Conrad, S.; Hoelter, S.M.; Wolf, E.; Klopstock, T.; Adamski, J.; Busch, D.; de Angelis, M.H.; Schmeisser, M.J.; Windhorst, S. Physiological relevance of the neuronal isoform of inositol-1,4,5-trisphosphate 3-kinases in mice (2020), Neurosci. Lett., 735, 135206 .
[Choi 2018] Choi, B.; Lee, H.W.; Mo, S.; Kim, J.Y.; Kim, H.W.; Rhyu, I.J.; Hong, E.; Lee, Y.K.; Choi, J.S.; Kim, C.H.; Kim, H. Inositol 1,4,5-trisphosphate 3-kinase A overexpressed in mouse forebrain modulates synaptic transmission and mGluR-LTD of CA1 pyramidal neurons (2018), PLoS ONE, 13, e0193859 .
[Chung 2016b] Chung, S.; Kim, I.H.; Lee, D.; Park, K.; Kim, J.Y.; Lee, Y.K.; Kim, E.J.; Lee, H.W.; Choi, J.S.; Son, G.H.; Sun, W.; Shin, K.S.; Kim, H. The role of inositol 1,4,5-trisphosphate 3-kinase A in regulating emotional behavior and amygdala function (2016), Sci. Rep., 6, 23757 .